A biochemical reaction

Equation:
5-Formiminotetrahydrofolate + L-Glutamate <=> Tetrahydrofolate + N-Formimino-L-glutamate

Compounds:
L-Glutamate (C00025, C5H9NO4)
Tetrahydrofolate (C00101, C19H23N7O6)
N-Formimino-L-glutamate (C00439, C6H10N2O4)
5-Formiminotetrahydrofolate (C00664, C20H24N8O6)

Substrate-product pairs:
L-Glutamate / N-Formimino-L-glutamate (RC00221)
Tetrahydrofolate / 5-Formiminotetrahydrofolate (RC00223)

Pathways:
Histidine metabolism (map00340)
One carbon pool by folate (map00670)
Metabolic pathways (map01100)

Modules:
Histidine degradation, histidine => N-formiminoglutamate => glutamate (M00045)

The reaction described above: 5-formiminotetrahydrofolate:L-glutamate N-formiminotransferase
KEGG reaction R02287

Enzymes:
glutamate formimidoyltransferase (EC 2.1.2.5)

Orthologs:
glutamate formiminotransferase / 5-formyltetrahydrofolate cyclo-ligase (fctD, K00603)
glutamate formiminotransferase / formiminotetrahydrofolate cyclodeaminase (FTCD, K13990): human FTCD

Cross-references:
RHEA: 15100
